ppp1cc (ZFIN:ZDB-GENE-030131-5877)
Organism: Danio rerio
Type: Gene Ontology causal activity model

Annotated activities:
- ppp1cc acts causally upstream of or within angiogenesis [mutant phenotype: PMID 19389629]